Pathway figure: MicroRNA-messenger RNA interactions involving JAK-STAT signaling genes in colorectal cancer
Paper: MicroRNA-messenger RNA interactions involving JAK-STAT signaling genes in colorectal cancer. Lila E. Mullany, et al. Genes Cancer. 2018 May;9(5-6):232-246. PMC6305104, F3
Text mining of the figure suggests these Homo sapiens genes: THPO, JAK2, POR

Caption: Figure 3 displays the mRNAs from the JAK-STAT pathway that encode for receptor, cytokine or hormone molecules, as there were too many genes in these categories to include in the overall pathway figure. Note that mRNAs that had a 0.67< FC < 1.50 were included in this figure, to show where they fit in the pathway, even though they were not tested for miRNA associations. FC of the miRNA or mRNA is represented in the color of the molecule: green molecules have less expression in carcinoma tissue compared to normal mucosa and red molecules have higher; paler molecules have a less extreme FC. Also included in this figure are the miRNAs associated with these genes; only miRNAs with a seed region match were included, and these interactions were displayed with a stop (--|).
